Ortholog: synaptonemal complex protein 3
KEGG ortholog K19528
Symbol: SYCP3

Pathways:
  Homologous recombination (map03440)

Diseases:
  Azoospermia (H00890)
  Spermatogenic failure (H01282)

Functional classification:
  KEGG Orthology (KO) > Brite Hierarchies > Protein families: genetic information processing > Chromosome and associated proteins
  KEGG Orthology (KO) > Brite Hierarchies > Protein families: signaling and cellular processes > Cilium and associated proteins
  Chromosome and associated proteins > Eukaryotic type > Meiosis-specific proteins > Synaptonemal complex
  Cilium and associated proteins > Motile cilia and associated proteins > Sperm associated proteins

Genes in model organisms:
  Homo sapiens (human): SYCP3
  Mus musculus (house mouse): Sycp3
  Rattus norvegicus (rat): 120099192, Sycp3
  Danio rerio (zebrafish): sycp3

Cross-references:
  GO: 0000795

References:
  Hosoya N et al. Synaptonemal complex protein SYCP3 impairs mitotic recombination by interfering with BRCA2. EMBO Rep 13:44-51 (2012) doi:10.1038/embor.2011.221
  Miyamoto T et al. Azoospermia in patients heterozygous for a mutation in SYCP3. Lancet 362:1714-9 (2003) doi:10.1016/S0140-6736(03)14845-3
  Bolor H et al. Mutations of the SYCP3 gene in women with recurrent pregnancy loss. Am J Hum Genet 84:14-20 (2009) doi:10.1016/j.ajhg.2008.12.002
